A KEGG ortholog group

[Diseases]
- Lymphatic malformation (H00535)

[Functional classification]
- KEGG Orthology (KO) > Brite Hierarchies > Protein families: metabolism > Protein kinases
- Enzymes > 2. Transferases > 2.7  Transferring phosphorus-containing groups > 2.7.10  Protein-tyrosine kinases > 2.7.10.1  receptor protein-tyrosine kinase
- Protein kinases > Receptor tyrosine kinases (RTK) > TIE family

The ortholog described above: tyrosine kinase receptor 1
KEGG ortholog K05120
Symbol: TIE1
EC: 2.7.10.1

[Genes in model organisms]
- Homo sapiens (human): TIE1
- Mus musculus (house mouse): Tie1
- Rattus norvegicus (rat): Tie1
- Danio rerio (zebrafish): tie1

[References]
- Puri MC and Bernstein A. Requirement for the TIE family of receptor tyrosine kinases in adult but not fetal hematopoiesis. Proc Natl Acad Sci U S A 100:12753-8 (2003) doi:10.1073/pnas.2133552100
- Partanen J et al. A novel endothelial cell surface receptor tyrosine kinase with extracellular epidermal growth factor homology domains. Mol Cell Biol 12:1698-707 (1992) PMID:1312667
